DTTP biosynthesis in Ectopseudomonas mendocina (strain ymp) (Pseudomonas mendocina)

Class: Pyrimidine metabolism

Member: Thymidylate synthase, gene thyA (Pmen_4213), UniProt A4Y044, EC 2.1.1.45
  dUMP + (6R)-5,10-methylene-5,6,7,8-tetrahydrofolate = 7,8-dihydrofolate + dTMP [RHEA:12104]
  Location: Cytoplasm
  Evidence for the pathway: by sequence model
